Type: protein
Organism: Homo sapiens

Curated causal relations that act on it:
- Ub:E2 (complex: E2 conjugating enzyme, Ubiquitin) up-regulates the activity of [this protein] by ubiquitination.
  Evidence (PMID 34199813; Homo sapiens): The ubiquitination process is mediated sequentially by three classes of enzymes consisting of a Ub-activating enzyme E1, a Ub-conjugating enzyme E2, and a Ub ligase E3. Ub is first activated by E1 in an adenosine 5′-triphosphate (ATP)-dependent manner t

Regulated entity: RFPL2
Identifier: O75678
Protein name: Ret finger protein-like 2